CAT (Homo sapiens): relations recorded in Comparative Toxicogenomics Database
Gene-to-gene relations here were derived automatically, often by joining two papers through a shared chemical. They need not mean that one gene acts on the other.

CAT catalyses a step that precedes the step catalysed by ABCC4 [PMID 10899936, 22155354, 27659809]; APP [PMID 10899936, 28721267]; CBLIF [PMID 11678602, 11750760]; CGA [PMID 10899936, 21251947, 25016925]; COMT [PMID 11160877, 11435997]; CYP4A11 [PMID 10899936, 23747687]; EGFR [PMID 10899936, 16213893]; F2 [PMID 10899936, 26385185]; GPX1 [PMID 7491977, 8428933, 9825118, 11297530, 11641398, 15184668 and 8 more]; GPX2 [PMID 7491977, 8428933, 9825118, 11297530, 11641398, 18930813 and 7 more]; GSTP1 [PMID 7491977, 9825118, 11297530, 11641398, 15231573, 18930813 and 7 more]; GSTZ1 [PMID 1846734, 7491977, 9825118, 11297530, 11641398, 18930813 and 7 more]; IL1B [PMID 10899936, 11882577, 12681956, 15180920, 15795063, 15855331 and 15 more]; IL4 [PMID 10899936, 19767084, 23688403]; MAOA [PMID 11435997, 26721607]; MAOB [PMID 11435997, 26721607, 30036687]; MPO [PMID 7491977, 9825118, 11297530, 11641398, 18930813, 19231354 and 7 more]; PLA2G4A [PMID 10899936, 20850495]; PTGS2 [PMID 10899936, 18187276, 20850495, 21913898]; SCT [PMID 11435997, 16168596]; SLC18A1 [PMID 8245983, 11435997]; SLC18A2 [PMID 11435997, 15475732]; SLC22A3 [PMID 11435997, 20858707]; SLC29A4 [PMID 11435997, 20858707]; SLC6A3 [PMID 11435997, 17250655].
CAT catalyses a step that precedes the step catalysed by SLC6A4 [PMID 11435997, 15972295, 16476009, 20452607, 24841869, 29908239 and 1 more]; SOD1 [PMID 7491977, 9825118, 11297530, 11641398, 18930813, 19231354 and 7 more]; SOD2 [PMID 7491977, 9825118, 11297530, 11641398, 18930813, 19231354 and 7 more]; STXBP3 [PMID 11435997, 18556422]; SULT1A1 [PMID 10623578, 11435997]; SULT1A3 [PMID 10623578, 11181495, 11435997, 14570759, 19646966]; TNF [PMID 10899936, 16784723, 17192516, 18549505, 21334316, 32613688].
CAT changes the state of AHR [PMID 18180859, 29724254, 30477822, 32376357]; AKT1 [PMID 7491977, 9825118, 11297530, 11641398, 18930813, 19231354 and 8 more]; ALB [PMID 7491977, 9825118, 11297530, 11641398, 18930813, 19231354 and 7 more]; AMY1A [PMID 7491977, 9825118, 11297530, 11641398, 18930813, 19231354 and 7 more]; APP [PMID 7491977, 9825118, 11297530, 11641398, 18930813, 19231354 and 8 more]; AR [PMID 12970580, 24555532, 30477822]; AREG [PMID 22820758, 23159501, 23548138, 30477822]; AS3MT [PMID 7491977, 9825118, 11297530, 11641398, 18930813, 19231354 and 7 more]; ATF1 [PMID 10899936, 12164941]; ATF3 [PMID 10899936, 30409902]; ATF6 [PMID 19675143, 20554909, 30477822]; ATM [PMID 7491977, 9825118, 11297530, 11641398, 18930813, 19231354 and 7 more]; ATP5PF [PMID 15795063, 15855331, 15949477, 16091123, 16115949, 18818525 and 8 more]; ATP7A [PMID 7491977, 9825118, 11297530, 11641398, 18930813, 19231354 and 7 more]; ATP7B [PMID 7491977, 9825118, 11297530, 11641398, 18930813, 19231354 and 7 more]; BAK1 [PMID 28189646, 30477822]; BAX [PMID 10899936]; BCL2 [PMID 15795063, 15855331, 16091123, 16115949, 17136320, 18818525 and 8 more]; BCL2L1 [PMID 28189646, 30477822]; BECN1 [PMID 7491977, 9825118, 11297530, 11641398, 18930813, 19231354 and 7 more]; BID [PMID 7491977, 9825118, 10873158, 11076827, 11297530, 11435997 and 31 more]; BRD4 [PMID 7491977, 9825118, 11297530, 11641398, 18930813, 19231354 and 7 more]; CASP1 [PMID 28814068, 30477822, 30878009, 31313453, 31836503, 33159583 and 2 more]; CASP3 [PMID 7491977, 9825118, 9989825, 10899936, 10936186, 11297530 and 88 more]; CASP7 [PMID 7491977, 9825118, 11297530, 11641398, 18930813, 19231354 and 7 more].
CAT changes the state of CASP9 [PMID 7491977, 9825118, 10899936, 11297530, 11641398, 12626342 and 22 more]; CAV1 [PMID 7491977, 9825118, 11297530, 11641398, 18930813, 19231354 and 8 more]; CAVIN1 [PMID 7491977, 9825118, 11297530, 11641398, 18930813, 19231354 and 7 more]; CCL2 [PMID 7491977, 9825118, 10359894, 10899936, 10919993, 11297530 and 21 more]; CCL21 [PMID 7491977, 9825118, 11297530, 11641398, 18930813, 19231354 and 7 more]; CCL25 [PMID 7491977, 9825118, 11297530, 11641398, 18930813, 19231354 and 7 more]; CCL26 [PMID 7491977, 9825118, 11297530, 11641398, 18930813, 19231354 and 7 more]; CCL3 [PMID 10899936, 21913898]; CCL4 [PMID 10899936, 21913898]; CCL5 [PMID 7491977, 9825118, 10359894, 10919993, 11297530, 11641398 and 11 more]; CD59 [PMID 7491977, 9825118, 11297530, 11641398, 12361925, 17045307 and 8 more]; CDH1 [PMID 7491977, 9825118, 11297530, 11641398, 18791180, 18930813 and 7 more]; CDH5 [PMID 7491977, 9825118, 11297530, 11641398, 18930813, 19231354 and 7 more]; CDKN1A [PMID 7491977, 9825118, 11297530, 11641398, 18930813, 19231354 and 7 more]; CDKN2A [PMID 30477822, 31551408]; CEBPB [PMID 7491977, 9378980, 9825118, 11297530, 11641398, 18930813 and 7 more]; CLU [PMID 7491977, 9825118, 11297530, 11641398, 18930813, 19231354 and 7 more]; CREB1 [PMID 10899936, 12164941]; CRP [PMID 19675143, 30477822]; CSF2 [PMID 10051702, 10645887, 11694458, 17618502, 19460412, 20801209 and 6 more]; CSF3 [PMID 20026096, 30477822]; CTNNB1 [PMID 7491977, 9825118, 11297530, 11641398, 18930813, 19231354 and 7 more]; CXCL1 [PMID 7491977, 9825118, 11297530, 11641398, 18930813, 19231354 and 13 more]; CXCL10 [PMID 10899936, 21913898]; CXCL5 [PMID 7491977, 9825118, 11297530, 11641398, 18930813, 19231354 and 7 more].
CAT changes the state of CXCL6 [PMID 7491977, 9825118, 11297530, 11641398, 18930813, 19231354 and 7 more]; CXCL8 [PMID 7491977, 8969274, 9825118, 10051702, 10359894, 10899936 and 57 more]; CYCS [PMID 7491977, 9825118, 11297530, 11641398, 18930813, 19231354 and 7 more]; CYP19A1 [PMID 10899936, 19001523, 20351196, 30409902]; CYP1A1 [PMID 18180859, 29724254, 30477822, 32376357]; DDIT3 [PMID 10899936, 17709599]; DKK4 [PMID 7491977, 9825118, 11297530, 11641398, 18930813, 19231354 and 7 more]; DNMT1 [PMID 30477822, 31551408]; DNMT3B [PMID 30477822, 31551408]; DRD1 [PMID 11435997, 12887611, 15985612]; DRD2 [PMID 11435997, 19439595]; DRD3 [PMID 11435997, 30102254, 31323226]; DRD4 [PMID 11435997, 30102254, 31323226]; EDN1 [PMID 7491977, 9825118, 11297530, 11641398, 14623829, 18930813 and 8 more]; EGFR [PMID 16908449]; EIF2AK3 [PMID 25341683]; EIF4E [PMID 7491977, 9545260, 9825118, 11297530, 11641398, 18930813 and 7 more]; EIF4EBP1 [PMID 7491977, 9545260, 9825118, 11297530, 11641398, 18930813 and 7 more]; EP300 [PMID 10899936, 17395887, 30409902, 30477822]; EREG [PMID 29703138, 30477822]; ESR1 [PMID 15253042, 30477822]; ESRRA [PMID 10899936, 20351196]; EZH2 [PMID 30477822, 31551408]; FGF2 [PMID 7491977, 8849686, 9825118, 11297530, 11641398, 18930813 and 9 more]; FGFR1 [PMID 7491977, 8849686, 9825118, 11297530, 11641398, 18930813 and 7 more].
CAT changes the state of FN1 [PMID 7491977, 9825118, 11297530, 11641398, 15086456, 18930813 and 7 more]; FYN [PMID 14572611]; GCLC [PMID 11435997, 23377617]; GSK3B [PMID 22884995]; GSN [PMID 12139946]; HIF1A [PMID 10899936, 30409902]; HMGB1 [PMID 7491977, 9825118, 11297530, 11641398, 17513788, 18930813 and 7 more]; HMOX1 [PMID 7491977, 9825118, 11297530, 11641398, 18930813, 19231354 and 7 more]; HPGD [PMID 10899936, 25526675]; HPRT1 [PMID 7491977, 7508562, 9825118, 11297530, 11641398, 18930813 and 8 more]; HRAS [PMID 10334203]; HSPA1A [PMID 7491977, 9825118, 11297530, 11641398, 17513788, 18930813 and 9 more]; HTR1A [PMID 11435997, 30102254]; HTR1B [PMID 11435997, 20204739, 30102254]; HTR1E [PMID 11435997, 30102254]; HTR1F [PMID 11435997, 30102254]; HTR2A [PMID 11435997, 16314884]; HTR2B [PMID 9857084, 11435997, 27449567]; HTR3A [PMID 11435997, 17360702]; HTR3B [PMID 11435997, 17360702]; HTR7 [PMID 11435997]; ICAM1 [PMID 7491977, 9825118, 11297530, 11641398, 18930813, 19231354 and 7 more]; IFNG [PMID 19159656, 28253935, 29202419, 30477822, 32620109]; IKBKG [PMID 7491977, 9825118, 11297530, 11641398, 18930813, 19231354 and 7 more]; IL10 [PMID 17618502, 23638009, 26588473, 30477822, 32620109].
CAT changes the state of IL12A [PMID 10899936, 11369638]; IL12B [PMID 10899936, 11369638, 11435997, 15802305]; IL13 [PMID 10899936, 15788148, 30477822, 32725971, 36549504]; IL17A [PMID 30477822, 31086988, 35670047]; IL18 [PMID 7491977, 9825118, 11297530, 11641398, 17630318, 18930813 and 9 more]; IL1A [PMID 21818627, 23962744, 28341207, 29103985, 30477822]; IL1B [PMID 7491977, 9825118, 11297530, 11435997, 11641398, 15744755 and 32 more]; IL1R1 [PMID 7491977, 9825118, 11297530, 11641398, 16354686, 18930813 and 7 more]; IL2 [PMID 15795063, 15855331, 16091123, 16115949, 18818525, 19014919 and 8 more]; IL22 [PMID 7491977, 9825118, 11297530, 11641398, 18930813, 19231354 and 7 more]; IL24 [PMID 29703138, 30477822]; IL4 [PMID 10899936, 15788148, 19159656, 23618096, 30477822]; IL5 [PMID 10899936, 15788148, 26588473, 30477822, 32725971]; IL6 [PMID 7491977, 9378980, 9825118, 10022265, 10899936, 11216681 and 68 more]; IL6ST [PMID 7491977, 9825118, 11297530, 11641398, 18930813, 19231354 and 7 more]; IL7 [PMID 20026096, 30477822]; INS [PMID 11435997, 18645345]; ITPR1 [PMID 20691780, 33408296]; JUN [PMID 17309078]; KDM2A [PMID 30477822, 31551408]; KEAP1 [PMID 7491977, 9825118, 11297530, 11641398, 18930813, 19231354 and 7 more]; LCK [PMID 14572611]; LHB [PMID 7491977, 9825118, 11297530, 11641398, 18930813, 19231354 and 7 more]; LYN [PMID 14572611]; LYZ [PMID 30477822, 31301536].
CAT changes the state of MAP2K7 [PMID 7491977, 9825118, 11297530, 11641398, 18930813, 19231354 and 7 more]; MAP3K5 [PMID 7491977, 9825118, 11297530, 11641398, 18930813, 19231354 and 7 more]; MAPK1 [PMID 11603923, 15795063, 16908449, 21687637, 22387281, 26472149 and 1 more]; MAPK3 [PMID 11603923, 15795063, 16908449, 21687637, 22387281, 26472149 and 1 more]; MAPK8 [PMID 24488945, 35872226]; MAPK9 [PMID 24488945]; MAPT [PMID 11435997, 16180106]; MDM2 [PMID 7491977, 9825118, 11297530, 11641398, 18930813, 19231354 and 7 more]; MIF [PMID 7491977, 9825118, 11297530, 11641398, 18930813, 19231354 and 7 more]; MMP1 [PMID 19337515, 29731195, 30477822]; MMP2 [PMID 7491977, 9825118, 11297530, 11641398, 11929863, 15531749 and 25 more]; MMP9 [PMID 7491977, 9825118, 10899936, 11297530, 11641398, 15531749 and 12 more]; MTOR [PMID 7491977, 9825118, 11297530, 11641398, 18930813, 19231354 and 7 more]; MUC5AC [PMID 29787794, 30477822]; MYD88 [PMID 7491977, 9825118, 11297530, 11641398, 16354686, 18930813 and 7 more]; NFE2L2 [PMID 7491977, 9825118, 11297530, 11641398, 18930813, 19231354 and 9 more]; NFKB1 [PMID 7491977, 9378980, 9825118, 9973483, 10022265, 11297530 and 12 more]; NFKBIA [PMID 7491977, 9825118, 10873158, 11297530, 11641398, 18930813 and 8 more]; NOS3 [PMID 7491977, 9825118, 11297530, 11641398, 18930813, 19105596 and 7 more]; NOTCH1 [PMID 7491977, 9825118, 11297530, 11641398, 18930813, 19231354 and 9 more]; NR2F2 [PMID 10899936, 19001523]; NR5A1 [PMID 10899936, 19001523]; PARP1 [PMID 7491977, 9825118, 10899936, 11297530, 11435997, 11641398 and 50 more]; PDGFB [PMID 28189646, 30477822]; PIK3C3 [PMID 7491977, 9825118, 11297530, 11641398, 18930813, 19231354 and 7 more].
CAT changes the state of PRNP [PMID 15795063, 15855331, 16091123, 16115949, 18818525, 19014919 and 8 more]; PTGDR [PMID 9579725, 10899936, 27636113]; PTGER1 [PMID 10899936, 20335389]; PTGER2 [PMID 10899936, 27636113, 30102254]; PTGER3 [PMID 10899936, 17242161, 30102254]; PTGS2 [PMID 10899936, 12164941, 17395887, 30477822]; PTK2 [PMID 7491977, 9825118, 10899936, 11181820, 11297530, 11329530 and 106 more]; PXN [PMID 12139946]; RELA [PMID 7491977, 9378980, 9825118, 9973483, 10022265, 11297530 and 15 more]; SELE [PMID 7491977, 9825118, 11297530, 11641398, 18930813, 19231354 and 7 more]; SERPINE1 [PMID 11678602, 11681624]; SIRT1 [PMID 7491977, 9825118, 10899936, 11297530, 11641398, 18930813 and 9 more]; SLC18A2 [PMID 7912402, 11435997]; SLC6A4 [PMID 11435997, 16272152, 20204739]; SOD1 [PMID 7491977, 9825118, 11297530, 11435997, 11641398, 15096637 and 12 more]; SOD2 [PMID 17309078]; SP1 [PMID 7491977, 9825118, 11297530, 11641398, 18930813, 19105596 and 7 more]; SPP1 [PMID 7491977, 9825118, 11297530, 11641398, 18930813, 19231354 and 7 more]; SREBF2 [PMID 7491977, 9825118, 11297530, 11641398, 18032389, 18930813 and 7 more]; STAR [PMID 10899936, 19001523]; TET1 [PMID 30477822, 31551408]; TGFA [PMID 22820758, 24555532, 30477822]; TGFB1 [PMID 11216681, 15744755, 19268487, 30477822]; TIMP1 [PMID 29716632, 30477822, 31743964]; TNF [PMID 7491977, 7539275, 8886760, 9825118, 10899936, 10919993 and 52 more].
CAT changes the state of TNFRSF1A [PMID 7491977, 9825118, 11297530, 11641398, 15550384, 18930813 and 8 more]; TNFSF13B [PMID 7491977, 9825118, 11297530, 11641398, 18930813, 19231354 and 7 more]; TP53 [PMID 7491977, 9825118, 10334203, 10899936, 11297530, 11641398 and 27 more]; TRAF6 [PMID 7491977, 9825118, 11297530, 11641398, 16354686, 18930813 and 7 more]; TSLP [PMID 18049884, 30477822, 31743964]; VCAM1 [PMID 7491977, 9825118, 11297530, 11641398, 18930813, 19231354 and 7 more]; VDAC1 [PMID 7491977, 9825118, 11297530, 11641398, 18930813, 19231354 and 8 more]; VDAC2 [PMID 7491977, 9825118, 11297530, 11641398, 18930813, 19231354 and 7 more]; VEGFA [PMID 7491977, 9825118, 10899936, 11297530, 11641398, 17630318 and 13 more]; VIM [PMID 12139946]; WT1 [PMID 10899936, 19001523]; XBP1 [PMID 7491977, 9825118, 11297530, 11641398, 18930813, 19231354 and 7 more].
CAT controls consumption of 1,2-phenylenediamine [PMID 3030588]; 9,10-phenanthroquinone [PMID 11678602]; albuterol [PMID 19462961]; diaziquone [PMID 7491977, 9825118, 11297530, 11641398, 18930813, 19231354 and 5 more]; diquat [PMID 7491977, 9825118, 11297530, 11641398, 18930813, 19231354 and 5 more]; ethanol [PMID 8769411, 10666617, 12872997, 15795063, 15855331, 16091123 and 12 more]; fenoterol [PMID 19462961]; menadione [PMID 28595002]; midazolam [PMID 15523003]; paraquat [PMID 7491977, 9825118, 11297530, 11641398, 18930813, 19231354 and 5 more]; testosterone [PMID 15523003]; tyramine [PMID 11435997].
CAT controls expression of ABCB1 [PMID 22914566]; ABCC1 [PMID 22914566]; ABCC2 [PMID 22914566]; ACTA2 [PMID 21854796]; ADAM9 [PMID 17018608, 17342749]; ARL6IP5 [PMID 18387645]; ATF3 [PMID 26148435]; ATG5 [PMID 17309078]; BACE1 [PMID 19196431]; BAX [PMID 29803612]; BCL2 [PMID 16115949]; CASP3 [PMID 28237877, 29984871, 34850538]; CASP9 [PMID 29984871]; CCNB1 [PMID 20673999]; CDC25A [PMID 26148435]; CDC25C [PMID 20673999]; CDH1 [PMID 23518002]; CDK1 [PMID 20673999]; CES1 [PMID 21951919]; CES2 [PMID 21951919]; CES3 [PMID 21951919]; CFTR [PMID 17309078]; CSF2 [PMID 21703343]; CTNNB1 [PMID 21854796, 22552367]; CXCL8 [PMID 9628260, 21316925, 21997482].
CAT controls expression of CYP1A1 [PMID 19033395]; DDIT3 [PMID 21703327, 25341683]; EPO [PMID 7980410]; FOS [PMID 9525474]; GCLC [PMID 24866057]; GPX1 [PMID 25341683]; HDAC2 [PMID 24973648]; HIF1A [PMID 16678800, 21687637]; HMOX1 [PMID 20673999, 21997482, 25051199, 25462065, 32525552]; HSPA5 [PMID 25341683]; HSPA9 [PMID 33880675]; IL1A [PMID 21703343]; IL1B [PMID 15576237]; IRF1 [PMID 12902192]; JUN [PMID 7662713]; KLF6 [PMID 22486562]; MAP1LC3A [PMID 18818525]; MAP1LC3B [PMID 35872226]; MCL1 [PMID 16115949, 23082001]; MIR155 [PMID 26844784]; MIR21 [PMID 22387281, 27323401, 27344173]; MMP1 [PMID 24973648]; MMP9 [PMID 17309078]; NFE2L2 [PMID 24866057]; NQO1 [PMID 12730081, 25341683, 25807370, 32525552].
CAT controls expression of PARP1 [PMID 28237877]; PDCD4 [PMID 27323401, 27344173]; PTGS2 [PMID 18588940, 21486220, 21997482, 26220687]; SCARB1 [PMID 22442701]; TNFRSF1A [PMID 9870925]; TP53 [PMID 10942736, 29803612, 29984871]; VEGFA [PMID 21687637]; VIM [PMID 23518002].
CAT controls production of (3,4-dihydroxyphenyl)acetic acid [PMID 11435997]; 1D-myo-inositol 1,4,5-trisphosphate [PMID 20691780]; 6beta-hydroxytestosterone [PMID 15523003]; Metanephrine [PMID 22569243]; NADP [PMID 2126186, 11217149]; Peroxides [PMID 10899936]; dopamine [PMID 11435997]; hydrogen peroxide [PMID 7491977, 9825118, 11297530, 11641398, 18930813, 19231354 and 6 more]; hydroxyl [PMID 11678602]; prostaglandin E2 [PMID 10899936]; reactive oxygen species [PMID 15795063, 15855331, 16091123, 16115949, 18818525, 19014919 and 7 more]; serotonin [PMID 11435997].
CAT has its expression controlled by ADM2 [PMID 34434487]; APP [PMID 26271894]; EGF [PMID 35385781]; FOXO1 [PMID 24167160, 25007762, 26052839, 26523980, 26700816, 27731402]; FOXO3 [PMID 11884717, 24167160, 25007762, 26052839, 26523980, 26700816 and 3 more]; GHRL; IL1A [PMID 8317554]; IL1B [PMID 8317554]; INS [PMID 28628672]; MIR30B [PMID 22880027]; MIR34A [PMID 28688900]; NFE2L2 [PMID 23994065, 36058301]; PPARA [PMID 16197558, 19710929]; PPARG [PMID 16197558]; PPARGC1A [PMID 26004620]; PRKN [PMID 24582596]; SIRT1 [PMID 31077331]; SIRT3 [PMID 23494737, 27722009]; SOD2 [PMID 25330300, 28495429, 31175926]; TGFB1; TNF [PMID 8317554, 30547786].
CAT has its state changed by CYP1A2 [PMID 9733665, 32278787]; CYP2A6 [PMID 9733665, 32278787]; CYP2B6 [PMID 9733665, 32278787]; CYP2C18 [PMID 9733665, 32278787]; CYP2C19 [PMID 9714305, 9733665, 32278787]; CYP2C9 [PMID 9733665, 32278787]; MPO [PMID 10382262, 25614581]; SIRT3 [PMID 27722009].
CAT is affected by (+)-catechin [PMID 26187476]; (+)-trans-(S)-allethrin [PMID 32097678]; (-)-epigallocatechin 3-gallate [PMID 26187476, 31054310]; (-)-quinic acid [PMID 21751221]; (1->3)-beta-D-glucan [PMID 11313354, 17654044]; (R,R,R)-alpha-tocopherol [PMID 19083475, 22732938, 26365763, 36058301]; 1,1,1-Trichloro-2-(4-hydroxyphenyl)-2-(4-methoxyphenyl)ethane; 1,1,1-Trichloro-2-(o-chlorophenyl)-2-(p-chlorophenyl)ethane [PMID 35122929]; 1,10-phenanthroline [PMID 19502547]; 1,4,7-triazonane [PMID 32869927]; 1-benzylpiperazine [PMID 28874085]; 1-chloro-2,4-dinitrobenzene [PMID 20566472, 28219650]; 1-naphthyl isothiocyanate [PMID 27344345]; 13-HPODE [PMID 10946007]; 17beta-estradiol [PMID 16584521, 36460128]; 1H-imidazole [PMID 23696008]; 2,3,7,8-tetrachlorodibenzodioxine [PMID 11836019, 11914781, 12355564, 12734642, 15213807, 19085997 and 1 more]; 2,4,5-trichlorophenol [PMID 11023648]; 2,4,6-trinitrotoluene [PMID 27322098]; 2,4-dichlorophenol [PMID 11023648]; 2-(2-amino-3-methoxyphenyl)chromen-4-one [PMID 20191265]; 2-hydroxyethyl methacrylate [PMID 33248029]; 2-methylcholine [PMID 21179406]; 2-palmitoylglycerol [PMID 37199045]; 2-tert-butylhydroquinone [PMID 26878773].
CAT is affected by 3,3',5,5'-tetrabromobisphenol A [PMID 30951941]; 3,4-dihydroxybenzaldehyde [PMID 29665407, 29732668]; 3-isobutyl-1-methyl-7H-xanthine [PMID 28628672]; 3-methyl-3H-imidazo[4,5-f]quinolin-2-amine [PMID 34563632, 35985368]; 4,4'-sulfonyldiphenol [PMID 28628672, 31945527, 32244372]; 4-hexylbenzene-1,3-diol [PMID 12797471]; 4-vinylcyclohexene dioxide [PMID 37182589]; 5-fluorouracil [PMID 29117755, 31288002, 32752303, 33634982, 35235860]; 6-chloro-2,3,4,9-tetrahydro-1H-carbazole-1-carboxamide [PMID 24486147]; 8-Br-cAMP [PMID 16709600]; 9,10-phenanthroquinone [PMID 34391839]; AICA ribonucleotide [PMID 25065674]; ATP [PMID 22129738]; Acetylglucosamine [PMID 18047607]; Aflatoxin B2 alpha [PMID 30157460]; Aluminum [PMID 17709913, 24486960]; Anetholtrithion [PMID 9698089]; Arsenic [PMID 20478284, 22434702, 23353816, 33736254]; Arsenic Trioxide [PMID 16214333, 17084896, 18332854, 18588940, 18715643, 21308489 and 37 more]; Bandrowski's base [PMID 20566472]; Benzoyl peroxide [PMID 9142553, 11809596]; Bergenin [PMID 34499403]; Bisphenol B [PMID 34186270]; Brusatol [PMID 29274434]; C60 fullerene [PMID 22108244].
CAT is affected by CH-223191 [PMID 29704546]; Citalopram [PMID 15309392]; Citalopram analog [PMID 15309392]; Clofop [PMID 16197558]; Copper [PMID 15836927]; Cyclopamine [PMID 27481074]; D-penicillamine [PMID 22843330, 24368744]; DDE [PMID 25386960]; Dehydroascorbate [PMID 20166893]; Dehydroascorbic Acid [PMID 20166893]; Delta(9)-tetrahydrocannabinol [PMID 16039398, 31680560, 32752303]; Dendrobine [PMID 36058301]; Galbanic acid [PMID 31576639]; Glucose [PMID 23192364, 23494737, 26053125, 26054749, 28027979, 28911973 and 2 more]; Glyphosate [PMID 24999230]; Hydrogen [PMID 26271894]; Kirenol [PMID 33331091]; L-arginine [PMID 32135237]; L-ascorbic acid [PMID 10772068, 18096215, 18655177, 20077558, 20535553, 22008531 and 7 more]; LY294002 [PMID 22040890, 32602595]; Lactic Acid [PMID 30851411]; Monobutylphthalate [PMID 30965081, 35861251]; N(alpha)-methyl-L-tryptophan [PMID 31054353]; N-acetyl-L-cysteine [PMID 16169029, 21131394, 23416263, 24577230, 26257840, 27235710 and 13 more]; N-acetylserotonin [PMID 19961921].
CAT is affected by NS-398 [PMID 10899936, 18848576]; O-methyleugenol [PMID 32234424]; PhIP [PMID 32113805]; Pyridostigmine bromide [PMID 31175926]; Resveratrol [PMID 12679191, 12797471, 15930895, 16169743, 16269870, 16286809 and 31 more]; Rosiglitazone [PMID 19556978, 19631733, 21515302]; Rosmarinic Acid [PMID 31610155]; SB 203580 [PMID 20191265]; Selegiline [PMID 28108387]; Selenium [PMID 3456598, 17512462, 19652462, 20478284]; Silver [PMID 19508889, 22576574, 23804405, 27113704]; T-2 toxin [PMID 19526462, 23929680, 27842451, 30091165, 34581912]; Tea [PMID 18382860]; Thioctic Acid [PMID 23649336]; Thymol [PMID 35521929]; Tomentosin [PMID 32227673]; Trolox [PMID 31125207]; Vitamin E [PMID 11834209, 17709913, 18655177, 20077558, 20535553, 21736874 and 2 more]; Zinc deficiency [PMID 9330853, 10381190, 10938463, 17726312]; [6]-Shogaol [PMID 36341865]; acetaldehyde [PMID 11344824]; acetamiprid [PMID 31935421, 37350525]; acetone [PMID 16169704, 20127315]; acrylamide [PMID 25858877, 28056603, 28159594, 31081568, 34896238, 34906654 and 1 more]; aflatoxin B1 [PMID 20106945, 27017951, 28442411, 30849473, 34089297, 35063475].
CAT is affected by agrochemical [PMID 24999230]; all-trans-retinoic acid [PMID 33167477]; alpha-Artemisic acid [PMID 10946007]; alpha-hexylcinnamaldehyde [PMID 20566472]; alpha-naphthoflavone [PMID 20600218]; amikacin [PMID 18781908, 23416261]; aminoguanidine [PMID 19266598]; amiodarone [PMID 34434487]; amitriptyline [PMID 1937386]; amitrole [PMID 7562957, 8947833, 9635878, 10353256, 10468195, 10961904 and 18 more]; amphetamine [PMID 19799584]; anthra[1,9-cd]pyrazol-6(2H)-one [PMID 20191265]; antimycin A [PMID 35430258]; apigenin [PMID 21756884]; aprindine [PMID 1937386]; arsenite(3-) [PMID 18392098, 20096321, 22040890, 31546213, 31935557, 32302855 and 4 more]; artenimol [PMID 20361947]; artesunate [PMID 19513562, 20144594]; atazanavir sulfate [PMID 32152650]; atorvastatin [PMID 17479860]; atrazine [PMID 20036412, 20136348, 21333729, 22153302, 24863870]; beclomethasone [PMID 10445599]; benzo[a]pyrene [PMID 16117125, 18057710, 18338764, 18816296, 20498004, 20600218 and 16 more]; benzoic acid [PMID 24745150]; beta-carboline [PMID 35985368].
CAT is affected by bifenthrin [PMID 19833193, 29775722, 30102949, 32061760, 32408700, 34979316]; bilirubin IXalpha [PMID 20196124]; bis(2-chloroethyl) sulfide [PMID 7894531, 15147793]; bis(2-ethylhexyl) phthalate [PMID 2399535, 31112013, 31486570, 35521929]; bisphenol A [PMID 12767684, 17681682, 18246544, 21786754, 21805498, 22142692 and 57 more]; bisphenol F [PMID 28259788, 29705641, 29940534, 34186270]; bleomycin A2 [PMID 8317554]; boric acid [PMID 31823256]; bosentan [PMID 29761207]; buprenorphine [PMID 32113805]; cadmium atom [PMID 11750084, 14535831, 15792630, 15907763, 16095692, 16117125 and 28 more]; cadmium dichloride [PMID 11958953, 12204541, 12634122, 15454312, 16158394, 16865233 and 45 more]; calycosin-7-O-beta-D-glucoside [PMID 36812960]; cannabidiol [PMID 32752303, 34774840]; carbonyl cyanide p-trifluoromethoxyphenylhydrazone [PMID 16039398]; carnosic acid [PMID 28159594]; carnosine [PMID 32745495]; carteolol [PMID 37120125]; carvacrol [PMID 35521929]; celastrol [PMID 28984147]; celecoxib [PMID 18848576]; ceric oxide [PMID 23416263]; cerium trichloride [PMID 28954213]; chenodeoxycholic acid [PMID 32152650, 33819548]; chloramphenicol [PMID 18684218].
CAT is affected by chloric acid [PMID 21569832]; chlorite [PMID 27478981]; chlorpromazine [PMID 12010767, 25449126]; chlorpyrifos [PMID 23850137, 26257840, 31400774, 33166511]; chlortetracycline [PMID 30768968]; cholesterol [PMID 35385781]; chromium atom [PMID 16488005, 19289165, 19459437, 20580087]; chromium(6+) [PMID 20186739, 29069462]; chrysene [PMID 21571051]; ciglitazone [PMID 16197558]; cinnamyl alcohol [PMID 20566472]; cisplatin [PMID 15930895, 16158393, 18956176, 20369241, 20676799, 21310208 and 30 more]; citric acid [PMID 24745150]; clomipramine [PMID 1937386]; cobalt atom [PMID 16488005, 21777937, 21968949, 21996381]; cobalt dichloride [PMID 23326189, 28303633]; copper(II) chloride [PMID 32745495]; copper(II) oxide [PMID 19699289, 26493272]; copper(II) sulfate [PMID 19549813, 22521743]; cordycepin [PMID 28987792, 32714076]; coumarin [PMID 32578917]; crocin-1 [PMID 32886819]; curcumin [PMID 18392098, 21574897, 24113306, 27375190, 31521693, 36924976]; cyanides; cyclosporin A [PMID 20106945, 21632981, 25562108, 27344345, 27989131, 32135237 and 1 more].
CAT is affected by cyfluthrin [PMID 19961921, 23595963, 31330490, 35126122]; cyhalothrin [PMID 36529352]; cylindrospermopsin [PMID 23726867, 25863213, 32244372, 34687773]; cypermethrin [PMID 15365239, 18214882, 21142847, 23900960, 25926273, 28584332 and 3 more]; cytochalasin B [PMID 20166893]; delphinidin [PMID 33955636]; deoxycholic acid [PMID 32152650, 33819548]; deoxynivalenol [PMID 20347963, 35314294]; desferrioxamine B [PMID 35690295]; dexamethasone [PMID 25047013, 28628672]; dibenziodolium [PMID 33577942]; dichlorine [PMID 35065218, 36690086]; dichromium trioxide [PMID 12634122]; dieckol [PMID 33051972]; diethyldithiocarbamic acid [PMID 8279580]; difenoconazole; dihydrocapsaicin [PMID 18818525]; dimethoate [PMID 11834209, 16039166, 20077558, 22034174]; dimethyl sulfoxide [PMID 9169468]; dimethylarsinous acid [PMID 23353816]; dioxygen; disulfiram [PMID 20566472, 32712770]; dithianon [PMID 35395341]; docosahexaenoic acid [PMID 29751151]; dorsomorphin [PMID 20673057, 25065674].
CAT is affected by doxorubicin [PMID 8317554, 10755708, 10959798, 11014987, 14687418, 15369732 and 30 more]; edaravone [PMID 32135237]; emodin [PMID 22271272]; endosulfan [PMID 12711413, 15337585, 23666323, 30502743, 34856488]; erythromycin A [PMID 11809596]; ethanol [PMID 1937386, 11344824, 11747978, 15381826, 17258234, 19063909 and 25 more]; etoposide [PMID 25451571, 29069929]; eugenol [PMID 20566472, 21531020]; fenpyroximate [PMID 35580743, 36933581]; ferric oxide [PMID 19699289, 26991130]; fipronil; fludioxonil; fluorene [PMID 32856796]; fluoride salt [PMID 19652462, 29800585, 33641618, 34227456]; fluvastatin [PMID 24964743]; formaldehyde [PMID 15820619, 16716041, 16937016, 31823256]; fraxetin [PMID 15904944]; furans [PMID 28911973]; gamma-aminobutyric acid [PMID 28456544]; genistein [PMID 20673057, 28688900, 34363818]; geraniol [PMID 24231732, 32119866]; ginsenoside [PMID 30965081]; glycochenodeoxycholic acid [PMID 32152650, 33819548]; glycocholic acid [PMID 32152650, 33819548]; glycodeoxycholic acid [PMID 32152650, 33819548].
CAT is affected by harman [PMID 35985368]; heparin [PMID 12218949]; hesperetin [PMID 22142698]; hexachlorobenzene [PMID 26365763]; hexachlorocyclohexane [PMID 1708174, 12364975, 16046044, 16127354, 16257038, 17884035]; hexadecanoic acid [PMID 30547786, 33736254]; homocysteine [PMID 22964297]; hydrogen peroxide [PMID 10946007, 11313354, 11325355, 11728812, 12065085, 12775721 and 39 more]; hypochlorous acid [PMID 36924976]; indirubin-3'-monoxime [PMID 18958680]; indometacin [PMID 28628672]; inulin [PMID 23225440]; iron dextran [PMID 12065085, 32135237]; iron trichloride [PMID 30389395]; isoeugenol [PMID 20566472]; isoniazide [PMID 20433247, 33121995, 33771660]; ivermectin [PMID 32959892]; juglone [PMID 29992683]; lead diacetate [PMID 12634122, 15569323, 22197700, 22534743, 24970117, 26797587 and 4 more]; lead(0) [PMID 30738203, 31610155, 34560124, 35307918, 35752206, 37142061 and 1 more]; leflunomide [PMID 28988120]; linoleic acid [PMID 10946007]; linsidomine [PMID 23174672]; lipopolysaccharide [PMID 9522273, 11344824, 19699728, 20166893, 22169119, 24039949 and 15 more]; lupeol [PMID 27235710].
CAT is affected by lutein [PMID 20347963]; luteolin [PMID 18503759]; luteolin 7-O-beta-D-glucoside [PMID 31157476]; lycopene [PMID 19450652]; malaoxon [PMID 30673264]; malathion [PMID 11834209, 18655177, 19429256, 20194575, 21628957, 23666323 and 8 more]; mancozeb [PMID 23024109, 27235710, 29283200, 30037311, 35617905, 36007320]; mangiferin [PMID 15161907, 20629087]; medroxyprogesterone [PMID 16584521]; medroxyprogesterone acetate [PMID 16709600]; melatonin [PMID 19961921]; melphalan [PMID 19162187]; menadione [PMID 20044591]; mercury dichloride [PMID 20629087, 24970117, 37172713]; metformin [PMID 15531508, 29185360]; methamphetamine [PMID 12797468]; methimazole [PMID 1937386]; methotrexate [PMID 17400583]; methylarsonous acid [PMID 23353816]; methylisothiazolinone [PMID 31629900]; methylparaben [PMID 31745603]; microcystin-LR [PMID 19720136, 24594009, 30940545, 35905885]; mifepristone [PMID 22736252]; molybdenum trioxide [PMID 30389395]; mono(2-ethylhexyl) phthalate [PMID 35861251].
CAT is affected by monobenzyl phthalate [PMID 35861251]; monoethyl phthalate [PMID 35861251]; monooxygen [PMID 10628300]; myricetin [PMID 15904944]; myricitrin [PMID 23639522]; nefazodone [PMID 32152650]; nickel atom [PMID 36073959]; nickel dichloride [PMID 22648416, 25253428, 30389395]; nickel sulfate [PMID 20566472]; nimesulide [PMID 18848576]; nitrogen dioxide [PMID 27448387]; nitroxoline [PMID 31638783]; ochratoxin A [PMID 17316727, 25532488, 27923682]; okadaic acid [PMID 35577138]; oleanolic acid [PMID 20100471]; oleic acid [PMID 23348005, 30547786]; orlistat [PMID 30667213]; oxalic acid [PMID 24145091]; oxaliplatin [PMID 21574897, 32544411, 36812960]; oxytetracycline [PMID 29248593, 37027337]; ozone [PMID 25218903, 27842206, 35430440, 35835166]; paracetamol [PMID 12965121, 15707775, 17522070, 17562736, 19799668, 19932728 and 19 more]; paraquat [PMID 8317554, 9169468, 10959798, 11325355, 11728812, 12180188 and 36 more]; patulin [PMID 21964610, 33577942]; perfluorooctane-1-sulfonic acid [PMID 19468714, 20200220, 27626137].
CAT is affected by perfluorooctanoic acid [PMID 1293309, 8011682, 8250967, 8602878, 14757943, 19468714 and 2 more]; permethrin; pesticide [PMID 28233943, 29893964]; phenanthrene [PMID 20238386, 22341400, 32856796]; phenobarbital [PMID 19084549]; phorbol 13-acetate 12-myristate [PMID 18958680]; piperazine [PMID 28874085]; piperine [PMID 28341137]; pirinixic acid [PMID 15474484, 16204253, 19571398, 19710929]; porphyrins [PMID 26468117]; potassium bromate [PMID 22012894, 25213677, 27074584, 33219891, 36284482]; potassium chromate [PMID 7753043]; potassium dichromate [PMID 1512015, 9194422, 15621940, 16979809, 17822687, 18304661 and 17 more]; pravastatin [PMID 17479860]; propofol [PMID 16938161, 21468576, 28804952]; pterostilbene [PMID 25341683, 34474091]; pyrogallol [PMID 20191265]; quartz [PMID 27917503]; quercetin [PMID 10647909, 15221776, 15782287, 16126241, 19833193, 21632981 and 13 more]; quercetin 4'-O-beta-D-glucopyranoside [PMID 32602595]; quinoxyfen; raloxifene hydrochloride [PMID 17227729]; reactive oxygen species [PMID 25800948, 27246665]; ribonucleotide; rotenone [PMID 15904944, 23963993, 25843018, 27316720, 28238857, 28389404 and 13 more].
CAT is affected by rutin [PMID 19833193]; ruxolitinib [PMID 30012499]; saponin [PMID 29274434]; selenocystine [PMID 35863474]; silibinin [PMID 20600218, 23348005]; silicon dioxide [PMID 8063194, 22627296, 22985735, 32600046]; silver molecular entity [PMID 29703973, 30931558, 35385781, 36073799]; silver(1+) nitrate [PMID 19508889]; simvastatin [PMID 17479860]; sodium arsenite [PMID 8526746, 10996542, 12634122, 14691202, 15804455, 15998567 and 78 more]; sodium fluoride [PMID 16828073, 21986897, 27840156, 28012895, 29758312, 34089294 and 4 more]; sodium nitrite [PMID 26231821]; solanesol [PMID 37586544]; solanine [PMID 34655286]; styrene [PMID 16169704]; syringic acid [PMID 33548266]; tartrazine [PMID 33819548]; tebufenpyrad [PMID 33512557]; tert-butyl hydroperoxide [PMID 12423650, 12628296, 15003993, 15207383, 15336504, 15849717 and 7 more]; testosterone; tetrachloroethene [PMID 16169704]; tetramethylpyrazine [PMID 28034800, 32135237]; titanium dioxide [PMID 21671166, 22210200, 23111874, 30738203]; toluene [PMID 16169704]; topotecan [PMID 16273129].
CAT is affected by trichlorfon [PMID 15386949, 17697763, 31887601]; triclosan [PMID 17992702, 31714634, 33819548]; triflumuron [PMID 32312157]; troglitazone [PMID 19631733, 21515302]; tuberostemonine [PMID 37236577]; vanillin [PMID 37336463]; xylene [PMID 16169704]; zearalenone [PMID 28477956, 32858132]; zinc dichloride [PMID 9330853, 22521743, 29142172]; zinc oxide [PMID 19382294, 32600046, 33236829]; zinc sulfate [PMID 24368744, 32712770]; ziram [PMID 32712770].